Curated chemical-gene interactions, Comparative Toxicogenomics Database
Organism: Rattus norvegicus

The compound results in increased expression of protein:
- Ckmt2 (PMID 9309701)

Compound: guanidinopropionic acid (MeSH C005775)
